Tyrosine-protein kinase Fgr (gene FGR, UniProt P09769, HMDBP01391, locus 1p36.2-p36.1); also called Proto-oncogene c-Fgr, p55-Fgr

Organism: Homo sapiens
Type: enzyme
EC: 2.7.10.2
General function: Involved in protein kinase activity
Specific function: ATP + a [protein]-L-tyrosine = ADP + a [protein]-L-tyrosine phosphate
Domains: SH2 (PF00017), SH3_1 (PF00018), Pkinase_Tyr (PF07714)

Associated metabolites:
Adenosine triphosphate; ADP; Diacylglycerol

Gene Ontology:
Function: binding; catalytic activity; transferase activity; transferase activity, transferring phosphorus-containing groups; kinase activity; nucleoside binding; purine nucleoside binding; adenyl nucleotide binding; adenyl ribonucleotide binding; atp binding; protein binding; protein kinase activity; protein tyrosine kinase activity; non-membrane spanning protein tyrosine kinase activity
Process: metabolic process; cellular metabolic process; phosphorus metabolic process; phosphate metabolic process; phosphorylation; protein amino acid phosphorylation

References:
PMID 15489334, PMID 16710414, PMID 19369195, PMID 18083107, PMID 17344846, PMID 3275868, PMID 2852026, PMID 3330776, PMID 1690869, PMID 3023853